Reaction: ATP (MNXM3) + Hydrogenobyrinate a,c diamide (MNXM726059) + Co(2+) (MNXM90960) + H2O (WATER) = ADP (MNXM40333) + Cob(II)yrinate a,c diamide (MNXM741313) + phosphate (MNXM9)
Not balanced or not checked.
Compounds:
- ATP (MNXM3; chebi:30616), C10H12N5O13P3, charge -4, SMILES NC1=NC=NC2=C1N=CN2[C@@H]1O[C@H](COP(=O)([O-])OP(=O)([O-])OP(=O)([O-])[O-])[C@@H](O)[C@H]1O
- Hydrogenobyrinate a,c diamide (MNXM726059; biggM:hgbam)
- Co(2+) (MNXM90960; chebi:48828), Co, charge 2, SMILES [Co+2]
- H2O (WATER; mnx:WATER), H2O, charge 0, SMILES [H]O[H]
- ADP (MNXM40333; chebi:456216), C10H12N5O10P2, charge -3, SMILES NC1=NC=NC2=C1N=CN2[C@@H]1O[C@H](COP(=O)([O-])OP(=O)([O-])[O-])[C@@H](O)[C@H]1O
- Cob(II)yrinate a,c diamide (MNXM741313; biggM:co2dam)
- phosphate (MNXM9; chebi:43474), HO4P, charge -2, SMILES [H]OP(=O)([O-])[O-]

The same reaction in each source database:
- BiGG: ADP C10H12N5O10P2 + 2 H+ + Phosphate + Cob(II)yrinate a,c diamide = ATP C10H12N5O13P3 + Co2+ + H2O H2O + Hydrogenobyrinate a,c diamide
- BiGG: ADP C10H12N5O10P2 + 3 H+ + Phosphate + Cob(II)yrinate a,c diamide = ATP C10H12N5O13P3 + Co2+ + H2O H2O + Hydrogenobyrinate a,c diamide

Names: Cobaltochelatase; cobaltochelatase
EC numbers: 6.6.1.2 (cobaltochelatase)
Source identifiers: BiGG COCHL, BiGG COCHL_1
MetaNetX MNXR151667
